MNXR157297: FAD 21

Reaction: Heptadecanoyl-CoA (MNXM1093152) + FAD (MNXM1364149) + CoA (MNXM727276) + NAD(+) (MNXM8) = Pentadecanoyl-CoA (MNXM1093933) + NADH (MNXM10) + acetyl-CoA (MNXM1104266) + FADH2 (MNXM1105762)
Not balanced or not checked.
Compounds:
- Heptadecanoyl-CoA (MNXM1093152; biggM:hepdcoa)
- FAD (MNXM1364149; chebi:57692), C27H33N9O15P2, charge 0, SMILES CC1=CC2=C(C=C1C)N(C[C@H](O)[C@H](O)[C@H](O)COP(=O)(O)OP(=O)(O)OC[C@H]1O[C@@H](N3C=NC4=C3N=CN=C4N)[C@H](O)[C@@H]1O)C1=NC(=O)NC(=O)C1=N2
- CoA (MNXM727276; chebi:57287), C21H32N7O16P3S, charge -4, SMILES CC(C)(COP(=O)([O-])OP(=O)([O-])OC[C@H]1O[C@@H](N2C=NC3=C2N=CN=C3N)[C@H](O)[C@@H]1OP(=O)([O-])[O-])[C@@H](O)C(=O)NCCC(=O)NCCS
- NAD(+) (MNXM8; chebi:57540), C21H26N7O14P2, charge -1, SMILES NC(=O)C1=CC=C[N+]([C@@H]2O[C@H](COP(=O)([O-])OP(=O)([O-])OC[C@H]3O[C@@H](N4C=NC5=C4N=CN=C5N)[C@H](O)[C@@H]3O)[C@@H](O)[C@H]2O)=C1
- Pentadecanoyl-CoA (MNXM1093933; biggM:pentdcoa)
- NADH (MNXM10; chebi:57945), C21H27N7O14P2, charge -2, SMILES NC(=O)C1=CN([C@@H]2O[C@H](COP(=O)([O-])OP(=O)([O-])OC[C@H]3O[C@@H](N4C=NC5=C4N=CN=C5N)[C@H](O)[C@@H]3O)[C@@H](O)[C@H]2O)C=CC1
- acetyl-CoA (MNXM1104266; chebi:57288), C23H34N7O17P3S, charge -4, SMILES CC(=O)SCCNC(=O)CCNC(=O)[C@H](O)C(C)(C)COP(=O)([O-])OP(=O)([O-])OC[C@H]1O[C@@H](N2C=NC3=C2N=CN=C3N)[C@H](O)[C@@H]1OP(=O)([O-])[O-]
- FADH2 (MNXM1105762; chebi:58307), C27H33N9O15P2, charge -2, SMILES CC1=CC2=C(C=C1C)N(C[C@H](O)[C@H](O)[C@H](O)COP(=O)([O-])OP(=O)([O-])OC[C@H]1O[C@@H](N3C=NC4=C3N=CN=C4N)[C@H](O)[C@@H]1O)C1=C(N2)C(=O)NC(=O)N1

The same reaction in each source database:
- BiGG FAD_21 (FAD 21): Acetyl-CoA + Flavin adenine dinucleotide reduced + Nicotinamide adenine dinucleotide - reduced + Pentadecanoyl-CoA = Coenzyme A + Flavin adenine dinucleotide oxidized + Nicotinamide adenine dinucleotide + Heptadecanoyl-CoA
